Melanogenesis signalling pathways
Modulating skin colour: role of the thioredoxin and glutathione systems in regulating melanogenesis. Yaoying Lu, et al. Biosci Rep. 2021 May 28;41(5):BSR20210427. PMC8112849, F3

The central melanogenesis regulator MITF can be regulated by different signalling pathways, including the cAMP/PKA signalling pathway, SCF/c-kit mediated signalling pathway and Wnt/β-catenin signalling pathway (Abbreviations: α-MSH, α-melanocyte-stimulating hormone; AC, adenylate cyclase; ACTH, adrenocorticotropic hormone; ATP, adenosine triphosphate; cKIT, tyrosine-protein kinase kit; CREB, cAMP response element-binding protein; GTP, guanosine-5′-triphosphate; MAPK, mitogen-activated protein kinase; MC1R, melanocortin 1 receptor; TCF-LEF, T-cell factor/lymphoid enhancer-binding factor; TRP-2, dopachrome tautomerase).

Candidate Homo sapiens genes, from OCR of the figure and alias matching: MC1R, MITF, CTNNB1
